Nfkbiz mouse PMID:18441309
Organism: Mus musculus
Type: Gene Ontology causal activity model

Activities:
1. activity of Nfkbiz [mutant phenotype: PMID 18441309]
   occurs in: skin [PMID 18441309]
   part of: inflammatory response [PMID 18441309]
2. activity of Nfkbiz [mutant phenotype: PMID 18441309]
   occurs in: eyelid [PMID 18441309]
   part of: inflammatory response [PMID 18441309]
3. activity of Nfkbiz [mutant phenotype: PMID 18441309]
   occurs in: eyelid [PMID 18441309]
   part of: gene expression [PMID 18441309]
4. activity of Nfkbiz [mutant phenotype: PMID 18441309]
   occurs in: skin [PMID 18441309]
   part of: gene expression [PMID 18441309]
5. activity of Nfkbiz [mutant phenotype: PMID 18441309]
   part of: immunoglobulin production involved in immunoglobulin-mediated immune response [PMID 18441309]

Gene products: Nfkbiz